Candidate Homo sapiens genes, from OCR of the figure and alias matching: EPHX1, CDC42, CDK14

Caption: Schematic model for the regulation of axon regeneration by the noncanonical Wnt signaling pathway. The EGL-20/Wnt–MIG-1/Fz signaling promotes axon regeneration by activating the noncanonical Wnt pathway consisting of the CDK-14–EPHX-1–CDC-42–MLC-4 phosphorylation axis. The exchange potential of EPHX-1 is autoinhibited by an intramolecular interaction between the SH3 domain and the N-terminal region. CDK-14 binding to the SH3 domain of EPHX-1 removes the SH3 domain from the N-terminal region, thereby activating the exchange potential of EPHX-1 toward CDC-42. Finally, GTP-bound CDC-42 causes the inactivation of MEL-11, leading to MLC-4 phosphorylation, which promotes axon regeneration.
Paper: CDK14 Promotes Axon Regeneration by Regulating the Noncanonical Wnt Signaling Pathway in a Kinase-Independent Manner. Naoki Hisamoto, et al. J Neurosci. 2021 Oct 6;41(40):8309-8320. PMC8496196, F9
Pathway figure: CDK14 Promotes Axon Regeneration by Regulating the Noncanonical Wnt Signaling Pathway in a Kinase-Independent Manner
